PCDHA11 (Homo sapiens): relations recorded in Comparative Toxicogenomics Database
Pathway Commons computed the links between genes from records about chemicals. Many just mean that two genes share a chemical or a treatment in the cited papers.

PCDHA11 has its expression controlled by INS [PMID 28628672]; TGFB1 [PMID 30165855].
PCDHA11 is affected by 17beta-estradiol [PMID 30165855]; 3-isobutyl-1-methyl-7H-xanthine [PMID 28628672]; 4,4'-sulfonyldiphenol [PMID 28628672]; CGP 52608 [PMID 28238834]; N(alpha)-methyl-L-tryptophan [PMID 31054353]; aflatoxin B1 [PMID 27153756]; all-trans-retinoic acid [PMID 23724009]; amosite asbestos [PMID 29626692]; arsenite(3-) [PMID 23974009]; crocidolite asbestos [PMID 29626692]; dexamethasone [PMID 28628672]; indometacin [PMID 28628672]; perfluorohexanesulfonic acid [PMID 25812627]; perfluorononanoic acid [PMID 25812627]; perfluorooctane-1-sulfonic acid [PMID 25812627]; valproic acid [PMID 29154799].
PCDHA11 is in a complex with RORA.